S-adenosylmethioninamine biosynthesis in Thermococcus gammatolerans (strain DSM 15229 / JCM 11827 / EJ3)

Class: Amine and polyamine biosynthesis

Sub-pathway: S-adenosylmethioninamine from S-adenosyl-L-methionine
Step 1 of 1: S-adenosylmethionine decarboxylase proenzyme, gene speH (TGAM_0282), UniProt C5A3H2, EC 4.1.1.50
  S-adenosyl-L-methionine + H(+) = S-adenosyl 3-(methylsulfanyl)propylamine + CO2 [RHEA:15981]
  Cofactors: pyruvate
  Function: Catalyzes the decarboxylation of S-adenosylmethionine to S-adenosylmethioninamine (dcAdoMet), the propylamine donor required for the synthesis of the polyamines spermine and spermidine from the diamine putrescine.
  Evidence for the pathway: by sequence model
